Relations of Homo sapiens MRPS31P5 in Comparative Toxicogenomics Database, through Pathway Commons

MRPS31P5 is affected by acrylamide [PMID 32763439]; cobalt dichloride [PMID 19320972]; sunitinib [PMID 31533062].